MNXR175489: glyceryl-ether cleaving enzyme

Reaction: a 1-(1-hydroxyalkyl)-sn-glycerol + L-erythro-7,8-dihydrobiopterin + H2O = (6R)-5,6,7,8-tetrahydrobiopterin + a 1-O-alkyl-sn-glycerol + O2
Not balanced or not checked.
Compounds:
- a 1-(1-hydroxyalkyl)-sn-glycerol (MNXM5414; chebi:73418), C4H9O4*, charge 0, SMILES [*]C(O)OC[C@@H](O)CO
- L-erythro-7,8-dihydrobiopterin (MNXM723641; chebi:43029), C9H13N5O3, charge 0, SMILES C[C@H](O)[C@H](O)C1=NC2=C(NC1)NC(N)=NC2=O
- H2O (WATER; mnx:WATER), H2O, charge 0, SMILES [H]O[H]
- (6R)-5,6,7,8-tetrahydrobiopterin (MNXM725468; chebi:136570), C9H15N5O3, charge 0, SMILES CC(O)C(O)[C@H]1CNC2=C(N1)C(=O)NC(N)=N2
- a 1-O-alkyl-sn-glycerol (MNXM728899; chebi:15850), C3H7O3*, charge 0, SMILES [*]OC[C@@H](O)CO
- O2 (MNXM735438; chebi:15379), O2, charge 0, SMILES O=O
EC numbers: 1.14.16.5 (alkylglycerol monooxygenase)

The same reaction in each source database:
- ModelSEED rxn19852 (glyceryl-ether cleaving enzyme; 1-alkyl-sn-glycerol,tetrahydrobiopterin:oxygen oxidoreductase; GLYCERYL-ETHER-MONOOXYGENASE-RXN.c; O-alkylglycerol monooxygenase; alkylglycerol monooxygenase; glyceryl ether oxygenase; glyceryl etherase; glyceryl-ether monooxygenase): O2 + 1-Alkyl-sn-glycerol + TETRA-H-BIOPTERIN = H2O + 1-Hydroxyalkyl-sn-glycerol + BIOPTERIN
- ModelSEED rxn19853 (glyceryl-ether cleaving enzyme; 1-alkyl-sn-glycerol,tetrahydrobiopterin:oxygen oxidoreductase; GLYCERYL-ETHER-MONOOXYGENASE-RXN.e; O-alkylglycerol monooxygenase; alkylglycerol monooxygenase; glyceryl ether oxygenase; glyceryl etherase; glyceryl-ether monooxygenase): O2 + 1-Alkyl-sn-glycerol + TETRA-H-BIOPTERIN = H2O + 1-Hydroxyalkyl-sn-glycerol + BIOPTERIN
